A drug

Properties:
  Formula: C27H29N3O6. HCl
  Exact mass: 527.1823
  Mol weight: 527.99

Efficacy:
  Antihypertensive, Calcium channel blocker

Targets:
  CACNA1-L

Pathways of the targets:
  Calcium signaling pathway (hsa04020)
  Cardiac muscle contraction (hsa04260)
  Adrenergic signaling in cardiomyocytes (hsa04261)
  Vascular smooth muscle contraction (hsa04270)

Metabolism:
  Enzyme: CYP3A4

Class:
  Cardiovascular agent
  DG01575  Calcium channel blocker
  DG01496  Calcium channel L type blocker
  DG03231  Antihypertensive
  DG01928  Dihydropyridine calcium channel blocker
  Metabolizing enzyme substrate
  DG01633  CYP3A/CYP3A4 substrate
  DG02913  CYP3A4 substrate

This drug is Barnidipine hydrochloride (JAN).
KEGG drug D01104
Also called: Hypoca (TN)

Classification:
  Anatomical Therapeutic Chemical (ATC) classification > C CARDIOVASCULAR SYSTEM > C08 CALCIUM CHANNEL BLOCKERS > C08C SELECTIVE CALCIUM CHANNEL BLOCKERS WITH MAINLY VASCULAR EFFECTS > C08CA Dihydropyridine derivatives > C08CA12 Barnidipine
  Therapeutic category of drugs in Japan > 2  Agents affecting individual organs > 21  Cardiovascular agents > 214  Antihypertensives > 2149  Others
  Drug groups > Cardiovascular agent > DG01575  Calcium channel blocker > DG01496  Calcium channel L type blocker > DG00325  Barnidipine
  Drug groups > Cardiovascular agent > DG03231  Antihypertensive > DG01928  Dihydropyridine calcium channel blocker > DG00325  Barnidipine
  Drug groups > Metabolizing enzyme substrate > DG01633  CYP3A/CYP3A4 substrate > DG02913  CYP3A4 substrate > DG00325  Barnidipine
  Target-based classification of drugs > Ion channels > Voltage-gated ion channels > Calcium channels > CACNA1-L
  Drug metabolizing enzymes and transporters [br08309.html] > Drug metabolizing enzymes

Comment:
  Dihydropyridine derivative
  Therapeutic category: 2149
  ATC code: C08CA12
  Chemical structure group: DG00325
  Product (DG00325): D01104<JP>

Cross-references:
  CAS: 104757-53-1
  PubChem: 7848167
  ChEBI: 31253
  LigandBox: D01104
  J-GLOBAL: J323.058I
